ogerin
organism not stated, Comparative Toxicogenomics Database, MeSH C000603339

Ogerin results in increased phosphorylation of protein:
- CREB1 (PMID 35901086)

Ogerin results in increased activity of protein:
- GPR68 (PMID 35901086)
